11-cis-Retinol (cpd00667) in ModelSEED biochemistry

formula C20H30O, charge 0, mass 286.0; SMILES CC1=C(/C=C/C(C)=C/C=C\C(C)=C\CO)C(C)(C)CCC1; InChIKey FPIPGXGPPPQFEQ-IOUUIBBYSA-N

Synonyms: (2E,4Z,6E,8E)-3,7-dimethyl-9-(2,6,6-trimethylcyclohex-1-en-1-yl)nona-2,4,6,8-tetraen-1-ol

KEGG C00899; MetaCyc CPD-882; ChEBI 16302; BiGG retinol_cis_11

Formed in:
- Retinol <=> 11-cis-Retinol (rxn01703, EC 5.2.1.7)
- NADH + H+ + 11-cis-Retinal <=> NAD + 11-cis-Retinol (rxn02183, EC 1.1.1.315)
- H2O + 11-cis-Retinyl palmitate => H+ + Palmitate + 11-cis-Retinol (rxn02184, EC 3.1.1.63)
- H2O + Retinyl ester <=> Carboxylic acid + 11-cis-Retinol (rxn11898, EC 3.1.1.64)
- H2O + All-trans-Retinyl-Esters <=> 11-cis-Retinol + Fatty-Acids (rxn22992, EC 3.1.1.64)
- H2O + 11-Cis-Retinyl-Esters <=> 11-cis-Retinol + Fatty-Acids (rxn23005, EC 3.1.1.63)
- H2O + all-trans-Retinyl acetate <=> Acetate + H+ + 11-cis-Retinol (rxn35462)
- H2O + Retinol palmitate <=> H+ + Palmitate + 11-cis-Retinol (rxn35465, EC 3.1.1.64)
- H2O + Retinyl ester <=> 11-cis-Retinol + Fatty acid (rxn39897)
Consumed in:
- NADP + 11-cis-Retinol <=> NADPH + H+ + 11-cis-Retinal (rxn11891, EC 1.1.1.-)
- Palmitoyl-CoA + 11-cis-Retinol <=> CoA + 11-cis-Retinyl palmitate (rxn11892, EC 2.3.1.76)
- 11-cis-Retinol + Palmitoylphosphatidylcholine <=> 11-cis-Retinyl palmitate + 3-Lysolecithin (rxn11899, EC 2.3.1.135)
- 11-cis-Retinol + Retinaldehyde-binding-proteins <=> 11C-Retinol-RALBPs (rxn22998)
- 11-cis-Retinol + Myristoyl-CoA <=> CoA + 11-cis-retinyl tetradecanoate (rxn53859)
- 11-cis-Retinol <=> 13-cis-Retinol (rxn53877)
- 11-cis-Retinol <=> 9-cis-Retinol (rxn53878)